# CCDC36-MEI4-REC114 meiotic recombination initiation complex
Organism: Homo sapiens
Complex Portal accession: CPX-2358

Plays a role in homologous chromosome pairing and recombination during meiosis, potentially by activating double-strand break formation in unsynapsed regions, an essential step to ensure completion of synapsis.

Gene Ontology: meiotic DNA double-strand break formation (GO:0042138); condensed nuclear chromosome (GO:0000794)

Components:
- MEI4 (Meiosis-specific protein MEI4, UniProt A8MW99)
- REC114 (Meiotic recombination protein REC114, UniProt Q7Z4M0)
- IHO1 (Interactor of HORMAD1 protein 1, UniProt Q8IYA8)

Evidence: biological system reconstruction evidence based on inference from background scientific knowledge used in manual assertion (ECO:0005547)
References: PMID 27723721, PMID 31704776